Genome-scale metabolic model of Staphylococcus epidermidis ATCC 12228 (BioModels MODEL2012220002): sep01501
Organism: Staphylococcus epidermidis ATCC 12228
21 reactions and 16 genes.

- ATP [cytosol] + H2O [cytosol] + L-alanine-D-glutamate-meso-2,6-diaminoheptanedioate [periplasm] -> L-alanine-D-glutamate-meso-2,6-diaminoheptanedioate [cytosol] + ADP [cytosol] + H+ [cytosol] + Phosphate [cytosol]. Tripeptide (LalaDgluMdap) transport via ABC system (periplasm), encoded by NP_763764.1 and NP_764235.1 and NP_764238.1.
- ATP [cytosol] + H2O [cytosol] + L-alanine-D-glutamate-meso-2,6-diaminoheptanedioate-D-alanine [periplasm] -> L-alanine-D-glutamate-meso-2,6-diaminoheptanedioate-D-alanine [cytosol] + ADP [cytosol] + H+ [cytosol] + Phosphate [cytosol]. Tetrapeptide (LalaDgluMdapDala) transport via ABC system (periplasm), encoded by NP_763764.1 and NP_764235.1 and NP_764238.1.
- ATP [cytosol] + H2O [cytosol] + Cys-Gly [extracellular space] -> ADP [cytosol] + Cys-Gly [cytosol] + H+ [cytosol] + Phosphate [cytosol]. Dipeptide transport via ABC system  cgly, encoded by NP_764235.1 and NP_764236.1 and NP_764237.1 and NP_764239.1.
- ATP [cytosol] + H2O [cytosol] + Reduced glutathione [periplasm] -> ADP [cytosol] + Reduced glutathione [cytosol] + H+ [cytosol] + Phosphate [cytosol]. Reduced glutathione via ABC system (periplasm), encoded by NP_764238.1 and NP_764618.1.
- 2 Undecaprenyl-diphospho-N-acetylmuramoyl-(N-acetylglucosamine)-L-ala-D-glu-meso-2,6-diaminopimeloyl-D-ala-D-ala [cytosol] + 4 H+ [cytosol] -> 2 Undecaprenyl diphosphate [cytosol] + Two linked disacharide pentapeptide murein units (uncrosslinked, middle of chain) [periplasm]. Murein polymerizing transglycosylase, encoded by NP_764411.1 or NP_764962.1.
- Two linked disacharide pentapeptide murein units (uncrosslinked, middle of chain) -> D-Alanyl-D-alanine + Two disacharide linked murein units, pentapeptide corsslinked tripeptide (A2pm->A2pm) (middle of chain) in the periplasm. Murein crosslinking transpeptidase 1B:(A2pm->A2pm) (periplasm), encoded by NP_764793.1 or NP_764962.1.
- 2 Undecaprenyl-diphospho-N-acetylmuramoyl-(N-acetylglucosamine)-L-ala-D-glu-meso-2,6-diaminopimeloyl-D-ala-D-ala + 4 H+ -> Two linked disacharide pentapeptide murein units (uncrosslinked, middle of chain) + 2 Undecaprenyl diphosphate in the extracellular space. Murein polymerizing transglycosylase, encoded by NP_764693.1.
- Two linked disacharide pentapeptide murein units (uncrosslinked, middle of chain) -> D-Alanine + Two disacharide linked murein units, pentapeptide crosslinked tetrapeptide (A2pm->D-ala) (middle of chain) in the extracellular space. Murein crosslinking transpeptidase 1A:(A2pm->D-ala) (periplasm), encoded by NP_764693.1.
- Two linked disacharide pentapeptide murein units (uncrosslinked, middle of chain) -> D-Alanyl-D-alanine + Two disacharide linked murein units, pentapeptide corsslinked tripeptide (A2pm->A2pm) (middle of chain) in the extracellular space. Murein crosslinking transpeptidase 1B:(A2pm->A2pm) (periplasm), encoded by NP_764693.1.
- Two linked disacharide pentapeptide murein units (uncrosslinked, middle of chain) + Undecaprenyl-diphospho-N-acetylmuramoyl-(N-acetylglucosamine)-L-ala-D-glu-meso-2,6-diaminopimeloyl-D-ala-D-ala + 2 H+ -> Three linked disacharide pentapeptide murein units (uncrosslinked, middle of chain) + Undecaprenyl diphosphate in the extracellular space. Murein polymerizing transglycosylase 2 (three linked units), encoded by NP_764693.1.
- Three linked disacharide pentapeptide murein units (uncrosslinked, middle of chain) -> 2 D-Alanine + Three disacharide linked murein units (pentapeptide crosslinked tetrapeptide (A2pm->D-ala) tetrapeptide corsslinked tetrapeptide (A2pm->D-ala)) (middle of chain) in the extracellular space. Murein crosslinking transpeptidase 1A:(A2pm->D-ala) (periplasm), encoded by NP_764693.1.
- ATP [cytosol] + H2O [cytosol] + 1,2-dihexadecanoyl-sn-glycerol 3-phosphate [cytosol] -> ADP [cytosol] + H+ [cytosol] + Phosphate [cytosol] + 1,2-dihexadecanoyl-sn-glycerol 3-phosphate [periplasm]. Phosphatidate transport via ABC system (n-C16:0, periplasm), encoded by NP_763973.1 or NP_765105.1.
- ATP [cytosol] + H2O [cytosol] + Phosphatidylethanolamine (didodecanoyl, n-C12:0) [cytosol] -> ADP [cytosol] + H+ [cytosol] + Phosphate [cytosol] + Phosphatidylethanolamine (didodecanoyl, n-C12:0) [periplasm]. Phosphatidylethanolamine transport via ABC system (n-C12:0, periplasm), encoded by NP_763973.1 or NP_765105.1 or NP_863206.1.
- ATP [cytosol] + H2O [cytosol] + Phosphatidylethanolamine (ditetradecanoyl, n-C14:0) [cytosol] -> ADP [cytosol] + H+ [cytosol] + Phosphate [cytosol] + Phosphatidylethanolamine (ditetradecanoyl, n-C14:0) [periplasm]. Phosphatidylethanolamine transport via ABC system (n-C14:0, periplasm), encoded by NP_763973.1 or NP_765105.1.
- ATP [cytosol] + H2O [cytosol] + Phosphatidylethanolamine (dihexadecanoyl, n-C16:0) [cytosol] -> ADP [cytosol] + H+ [cytosol] + Phosphate [cytosol] + Phosphatidylethanolamine (dihexadecanoyl, n-C16:0) [periplasm]. Phosphatidylethanolamine transport via ABC system (n-C16:0, periplasm), encoded by NP_763973.1 or NP_765105.1 or NP_863206.1.
- ATP [cytosol] + H2O [cytosol] + Phosphatidylethanolamine (dihexadec-9enoyl, n-C16:1) [cytosol] -> ADP [cytosol] + H+ [cytosol] + Phosphate [cytosol] + Phosphatidylethanolamine (dihexadec-9enoyl, n-C16:1) [periplasm]. Phosphatidylethanolamine transport via ABC system (n-C16:1, periplasm), encoded by NP_763973.1 or NP_765105.1 or NP_863206.1.
- ATP [cytosol] + H2O [cytosol] + Phosphatidylethanolamine (dioctadecanoyl, n-C18:0) [cytosol] -> ADP [cytosol] + H+ [cytosol] + Phosphate [cytosol] + Phosphatidylethanolamine (dioctadecanoyl, n-C18:0) [periplasm]. Phosphatidylethanolamine transport via ABC system (n-C18:0, periplasm), encoded by NP_763973.1 or NP_765105.1 or NP_863206.1.
- ATP [cytosol] + H2O [cytosol] + Phosphatidylethanolamine (dioctadec-11-enoyl, n-C18:1) [cytosol] -> ADP [cytosol] + H+ [cytosol] + Phosphate [cytosol] + Phosphatidylethanolamine (dioctadec-11-enoyl, n-C18:1) [periplasm]. Phosphatidylethanolamine transport via ABC system (n-C18:1, periplasm), encoded by NP_763973.1 or NP_765105.1 or NP_863206.1.
- ATP [cytosol] + H2O [cytosol] + Phosphatidylglycerol (dihexadecanoyl, n-C16:0) [cytosol] -> ADP [cytosol] + H+ [cytosol] + Phosphate [cytosol] + Phosphatidylglycerol (dihexadecanoyl, n-C16:0) [periplasm]. Phosphatidylglycerol transport via ABC system (n-C16:0, periplasm), encoded by NP_763973.1 or NP_765105.1.
- ATP [cytosol] + H2O [cytosol] + D-Xylose [extracellular space] -> ADP [cytosol] + H+ [cytosol] + Phosphate [cytosol] + D-Xylose [cytosol]. D-xylose transport via ABC system, encoded by NP_765203.1 or (NP_763764.1 and NP_764238.1).
- Penicillin C9H11N2O4S + H2O -> Penicilloic acid C9H12N2O5S in the cytosol. Beta lactamase (EC 3.5.2.6), encoded by NP_765163.1.

Genes: NP_763764.1, NP_764235.1, NP_764238.1, NP_764236.1, NP_764237.1, NP_764239.1, NP_764618.1, NP_764693.1, NP_764793.1, NP_764962.1, NP_764411.1, NP_763973.1, NP_765105.1, NP_863206.1, NP_765203.1, NP_765163.1